MNXR200534: reaction in the MetaNetX namespace

Reaction: a 5-carboxymethylaminomethyl-2-(Se-phospho)selenouridine34 in tRNA + H2O = a 5-carboxymethylaminomethyl-2-selenouridine34 in tRNA + phosphate
Mass and charge balanced.
Compounds:
- a 5-carboxymethylaminomethyl-2-(Se-phospho)selenouridine34 in tRNA (MNXM1563180; metacycM:cmnm5SeP2U-in-tRNA34), C12H14N3O16P3Se*2, charge -4, SMILES [*]OP(=O)([O-])OC[C@H]1O[C@@H](N2C=C(C[NH2+]CC(=O)[O-])C(=O)N=C2[Se]P(=O)([O-])[O-])[C@H](O)[C@@H]1OP(=O)([O-])O[*]
- H2O (WATER; mnx:WATER), H2O, charge 0, SMILES [H]O[H]
- a 5-carboxymethylaminomethyl-2-selenouridine34 in tRNA (MNXM744104; metacycM:cmnm5se2u-in-tRNA34), C12H15N3O13P2Se*2, charge -2, SMILES [*]OP(=O)([O-])OC[C@H]1O[C@@H](N2C=C(C[NH2+]CC(=O)[O-])C(=O)NC2=[Se])[C@H](O)[C@@H]1OP(=O)([O-])O[*]
- phosphate (MNXM9; chebi:43474), HO4P, charge -2, SMILES [H]OP(=O)([O-])[O-]

The same reaction in each source database:
- MetaCyc RXN-24092: a 5-carboxymethylaminomethyl-2-(Se-phospho)selenouridine34 in tRNA + H2O => a 5-carboxymethylaminomethyl-2-selenouridine34 in tRNA + phosphate
